Complex: BAD:BCL-2 complex
Organism: Homo sapiens
Complex Portal accession: CPX-1982
Also called: BAD:BCL-2; BCL-2:BAD; BCL2:BAD
Assembly: Heterodimer

BH3 domain-containing BAD interacts with and inhibits anti-apoptotic BCL-2. Acts to prevent BCl-2 from sequestering BID and other pro-apoptotic molecules.

Gene Ontology: positive regulation of apoptotic process (GO:0043065); BAD-BCL-2 complex (GO:0097138)

Components:
- BCL2 (Apoptosis regulator Bcl-2, UniProt P10415), 1 copy
- BAD (Bcl2-associated agonist of cell death, UniProt Q92934), 1 copy

Evidence: physical interaction evidence used in manual assertion (ECO:0000353); intact:EBI-700785
References: PMID 14634621